Target: PRELID2
Organism: Homo sapiens
Identifier: Q8N945
Protein name: PRELI domain-containing protein 2

Regulation collected from pathway and interaction resources:
1. AR (Androgen receptor) regulates transcription of PRELID2 [HTRIdb; PMID 20610535]

Intercellular roles and location: intracellular